Peroxisomal carnitine O-octanoyltransferase (gene CROT, UniProt O19094, BMDBP00244)

Organism: Bos taurus
Type: enzyme
EC: 2.3.1.137
General function: Involved in carnitine O-octanoyltransferase activity
Specific function: Beta-oxidation of fatty acids. The highest activity concerns the C6 to C10 chain length substrate.

Reactions
Choline => Acetylcholine
Acetyl-CoA + L-Carnitine <=> L-Acetylcarnitine + Coenzyme A
Lauroyl-CoA => Coenzyme A + Dodecanoic acid
L-Acetylcarnitine + L-Carnitine => Acetyl-CoA + Coenzyme A

Pathways
Beta Oxidation of Very Long Chain Fatty Acids (SMP0087259); Fatty acid beta-oxidation; Lipid metabolism; Oxidation of Branched-Chain Fatty Acids (SMP0087255); Phospholipid Biosynthesis (SMP0087228)

Associated metabolites
L-Carnitine; L-Octanoylcarnitine; Octanoyl-CoA